RHEA:46800: ferredoxin--NAD(+) oxidoreductase (Na(+)-transporting)

Enzyme classification: EC 7.2.1.2, ferredoxin--NAD(+) oxidoreductase (Na(+)-transporting)
Equation: 2 reduced [2Fe-2S]-[ferredoxin] + Na(+)(in) + NAD(+) + H(+) = 2 oxidized [2Fe-2S]-[ferredoxin] + Na(+)(out) + NADH
Left side:
- 2 x reduced [2Fe-2S]-[ferredoxin]: GENERIC:10001; reactive part [2Fe-2S](1+) (CHEBI:33738)
- Na(+) [sodium(1+)] (inside): CHEBI:29101; formula Na, charge 1; SMILES [Na+]
- NAD(+) [NAD(1−)]: CHEBI:57540; formula C21H26N7O14P2, charge -1; SMILES NC(=O)c1ccc[n+]([C@@H]2O[C@H](COP(=O)([O-])OP(=O)([O-])OC[C@H]3O[C@@H](n4cnc5c(N)ncnc54)[C@H](O)[C@@H]3O)[C@@H](O)[C@H]2O)c1
- H(+) [hydron]: CHEBI:15378; formula H, charge 1; SMILES [H+]
Right side:
- 2 x oxidized [2Fe-2S]-[ferredoxin]: GENERIC:10000; reactive part [2Fe-2S](2+) (CHEBI:33737)
- Na(+) [sodium(1+)] (outside): CHEBI:29101; formula Na, charge 1; SMILES [Na+]
- NADH [NADH(2−)]: CHEBI:57945; formula C21H27N7O14P2, charge -2; SMILES NC(=O)C1=CN([C@@H]2O[C@H](COP(=O)([O-])OP(=O)([O-])OC[C@H]3O[C@@H](n4cnc5c(N)ncnc54)[C@H](O)[C@@H]3O)[C@@H](O)[C@H]2O)C=CC1
Reaction SMILES (left to right): S1[Fe]S[Fe+]1.S1[Fe]S[Fe+]1.[Na+].NC(=O)C1=CC=C[N+]([C@@H]2O[C@H](COP(=O)([O-])OP(=O)([O-])OC[C@H]3O[C@@H](N4C=NC5=C4N=CN=C5N)[C@H](O)[C@@H]3O)[C@@H](O)[C@H]2O)=C1.[H+]>>S1[Fe+]S[Fe+]1.S1[Fe+]S[Fe+]1.[Na+].NC(=O)C1=CN([C@@H]2O[C@H](COP(=O)([O-])OP(=O)([O-])OC[C@H]3O[C@@H](N4C=NC5=C4N=CN=C5N)[C@H](O)[C@@H]3O)[C@@H](O)[C@H]2O)C=CC1
Status: approved, transport across a membrane, chemically balanced.
Cross-references: MetaCyc TRANS-RXN-276

Enzymes curated in Swiss-Prot (6 proteins, 1 organisms):
- Acetobacterium woodii (strain ATCC 29683 / DSM 1030 / JCM 2381 / KCTC 1655 / WB1): rnfB, Na(+)-translocating ferredoxin:NAD(+) oxidoreductase complex subunit B (H6LC27; experimental; PMID:20921383, PMID:24045950); rnfA, Na(+)-translocating ferredoxin:NAD(+) oxidoreductase complex subunit A (H6LC28; experimental; PMID:20921383, PMID:24045950); rnfE, Na(+)-translocating ferredoxin:NAD(+) oxidoreductase complex subunit E (H6LC29; experimental; PMID:20921383, PMID:24045950); rnfG, Na(+)-translocating ferredoxin:NAD(+) oxidoreductase complex subunit G (H6LC30; experimental; PMID:20921383, PMID:24045950); rnfD, Na(+)-translocating ferredoxin:NAD(+) oxidoreductase complex subunit D (H6LC31; experimental; PMID:20921383, PMID:24045950); rnfC, Na(+)-translocating ferredoxin:NAD(+) oxidoreductase complex subunit C (H6LC32; experimental; PMID:20921383, PMID:24045950)

Literature: PMID:20921383, PMID:19222539, PMID:24045950
